Thiamine diphosphate biosynthesis in Actinobacillus succinogenes (strain ATCC 55618 / DSM 22257 / CCUG 43843 / 130Z)

Class: Cofactor biosynthesis

Member: tRNA sulfurtransferase, gene thiI (Asuc_1748), UniProt A6VQ53, EC 2.8.1.4
  [ThiI sulfur-carrier protein]-S-sulfanyl-L-cysteine + a uridine in tRNA + 2 reduced [2Fe-2S]-[ferredoxin] + ATP + H(+) = [ThiI sulfur-carrier protein]-L-cysteine + a 4-thiouridine in tRNA + 2 oxidized [2Fe-2S]-[ferredoxin] + AMP + diphosphate [RHEA:24176]
  [ThiS sulfur-carrier protein]-C-terminal Gly-Gly-AMP + S-sulfanyl-L-cysteinyl-[cysteine desulfurase] + AH2 = [ThiS sulfur-carrier protein]-C-terminal-Gly-aminoethanethioate + L-cysteinyl-[cysteine desulfurase] + A + AMP + 2 H(+) [RHEA:43340]
  Location: Cytoplasm
  Function: Catalyzes the ATP-dependent transfer of a sulfur to tRNA to produce 4-thiouridine in position 8 of tRNAs, which functions as a near-UV photosensor. Also catalyzes the transfer of sulfur to the sulfur carrier protein ThiS, forming ThiS-thiocarboxylate. This is a step in the synthesis of thiazole, in the thiamine biosynthesis pathway. The sulfur is donated as persulfide by IscS.
  Evidence for the pathway: by sequence model

Sub-pathway: 4-methyl-5-(2-phosphoethyl)-thiazole from 5-(2-hydroxyethyl)-4-methylthiazole
Step 1 of 1: Hydroxyethylthiazole kinase, gene thiM (Asuc_1506), UniProt A6VPG7, EC 2.7.1.50
  5-(2-hydroxyethyl)-4-methylthiazole + ATP = 4-methyl-5-(2-phosphooxyethyl)-thiazole + ADP + H(+) [RHEA:24212]
  Cofactors: Mg(2+)
  Function: Catalyzes the phosphorylation of the hydroxyl group of 4-methyl-5-beta-hydroxyethylthiazole (THZ).
  Evidence for the pathway: by sequence model

Sub-pathway: thiamine phosphate from 4-amino-2-methyl-5-diphosphomethylpyrimidine and 4-methyl-5-(2-phosphoethyl)-thiazole
Step 1 of 1: Thiamine-phosphate synthase, gene thiE (Asuc_1508), UniProt A6VPG9, EC 2.5.1.3
  2-[(2R,5Z)-2-carboxy-4-methylthiazol-5(2H)-ylidene]ethyl phosphate + 4-amino-2-methyl-5-(diphosphooxymethyl)pyrimidine + 2 H(+) = thiamine phosphate + CO2 + diphosphate [RHEA:47844]
  2-(2-carboxy-4-methylthiazol-5-yl)ethyl phosphate + 4-amino-2-methyl-5-(diphosphooxymethyl)pyrimidine + 2 H(+) = thiamine phosphate + CO2 + diphosphate [RHEA:47848]
  4-methyl-5-(2-phosphooxyethyl)-thiazole + 4-amino-2-methyl-5-(diphosphooxymethyl)pyrimidine + H(+) = thiamine phosphate + diphosphate [RHEA:22328]
  Cofactors: Mg(2+)
  Evidence for the pathway: by sequence model
